Pathway figure: Study on the mechanism of warming yang and reducing turbidity decoction in the treatment of diabetic kidney disease based on network pharmacology
Paper: Study on the mechanism of warming yang and reducing turbidity decoction in the treatment of diabetic kidney disease based on network pharmacology. Quan-Qing Cui, et al. Medicine (Baltimore). 2022 Sep 30;101(39):e30728. PMC9524955, F7
Text mining of the figure suggests these Homo sapiens genes: AGT, SMAD2, SMAD3, SMAD4, FOXO1, EGR1, SELE, TF, PIN1

Caption: AGE-RAGE signal pathway. AGE = advanced glycation end product.
